EC 2.5.1.78, 6,7-dimethyl-8-ribityllumazine synthase (SABIO-RK enzyme)
Other names: 5-amino-6-(D-ribitylamino)uracil butanedionetransferase; lumazine synthase, 6,7-dimethyl-8-ribityllumazine synthase 2; 6,7-dimethyl-8-ribityllumazine synthase 1; lumazine synthase 2; lumazine synthase 1; type I lumazine synthase; type II lumazine synthase; RIB4; MJ0303; RibH; Pbls; MbtLS; RibH1 protein; RibH2 protein; RibH1; RibH2
Class: Transferases > Transferring alkyl or aryl groups, other than methyl groups > Transferring alkyl or aryl groups, other than methyl groups

Reactions measured:
- 4-(1-D-Ribitylamino)-5-amino-2,6-dihydroxypyrimidine + 3,4-Dihydroxy-2-butanone 4-phosphate <-> Phosphate + 2 H2O + 6,7-Dimethyl-8-(1-D-ribityl)lumazine
- Riboflavin + Lumazine synthase <-> Enzyme-ligand complex
- Riboflavin-5-phosphate + Lumazine synthase <-> Enzyme-ligand complex
- 6,7-Dimethyl-8-(1-D-ribityl)lumazine + Lumazine synthase <-> Enzyme-ligand complex